A biosynthetic gene cluster
Organism: Burkholderia gladioli (NCBI taxon 28095)
Biosynthetic class: PKS, Type I
Locus: JX173632.1. Evidence linking the locus to the compound: Knock-out studies; Gene expression correlated with compound production
Annotation: completeness complete, quality questionable.

Genes, in cluster order
- AFN27473.1: putative regulator
- AFN27474.1: putative regulator
- bonL (AFN27475.1): cytochrome P-450 monooxygenase BonL. predicted role: biosynthetic, additional; domains p450
- bonJ (AFN27476.1): acyl transferase I BonJ. predicted role: biosynthetic; domain order PKS_AT
- bonK (AFN27477.1): acyl transferase II BonK. predicted role: biosynthetic; domain order PKS_AT
- bonF (AFN27478.1): beta-ketoacyl synthase BonF. predicted role: biosynthetic; domain order PKS_KS(Trans-AT-KS)
- bonG (AFN27479.1): hydroxymethylglutaryl-coenzyme A synthase BonG. predicted role: biosynthetic; domains Chal_sti_synt_N
- bonA (AFN27480.1): pks BonA. predicted role: biosynthetic; domain order GNAT - ACP - PKS_PP - PKS_KS(Hybrid-KS) - Trans-AT_docking - ACP_beta - ACP_beta - PKS_KS(Trans-AT-KS) - Trans-AT_docking - PKS_DH2 - PKS_KR - cMT - ACP - PKS_KS(Trans-AT-KS) - Trans-AT_docking - PKS_KR - PKS_PP - PKS_KS(Trans-AT-KS) - Trans-AT_docking - PKS_DH2 - PKS_KR - PKS_PP - PKS_KS(Trans-AT-KS) - Trans-AT_docking - PKS_KR - ACP - PKS_KS(Trans-AT-KS)
- bonB (AFN27481.1): pks BonB. predicted role: biosynthetic; domain order PKS_DH2 - ACP - PKS_DH2 - PKS_KS(Trans-AT-KS) - Trans-AT_docking - PKS_DH2 - PKS_KR - PKS_PP - PKS_KS(Trans-AT-KS) - Trans-AT_docking - PKS_DH2 - PKS_KR
- bonC (AFN27482.1): pks BonC. predicted role: biosynthetic; domain order PKS_PP - PKS_KS(Trans-AT-KS) - Trans-AT_docking - PKS_DH2 - PKS_KR
- bonD (AFN27483.1): pks BonD. predicted role: biosynthetic; domain order cMT - ACP - ACP - ACP - PKS_ER - PKS_KS(Trans-AT-KS) - Trans-AT_docking - PKS_DH2 - PKS_KR - PKS_PP - PKS_KS(Trans-AT-KS) - Trans-AT_docking - ACP_beta - ACP_beta - PKS_KS(Trans-AT-KS)
- bonH (AFN27484.1): enoyl-CoA hydratase BonH. predicted role: biosynthetic, additional
- bonI (AFN27485.1): enoyl-CoA hydratase BonH. predicted role: biosynthetic, additional; domain order ECH
- bonM (AFN27486.1): O-methyltransferase BonM. predicted role: biosynthetic, additional; domain order oMT

Assembly line
Module 0 on bonA (PKS modular starter): acyltransferase - ACP
Module 1 on bonA (PKS trans at): ketosynthase - ACP
Module 2 on bonA (PKS trans at): ketosynthase - ketoreductase (stereochemistry B) - dehydratase - methyltransferase - ACP
Module 3 on bonA (PKS trans at): ketosynthase - ketoreductase (stereochemistry B) - ACP
Module 4 on bonA (PKS trans at): ketosynthase - ketoreductase (stereochemistry A) - dehydratase - ACP
Module 5 on bonA (PKS trans at): ketosynthase - ketoreductase (stereochemistry B) - ACP
Module 6 on bonA, bonB (PKS trans at): ketosynthase - dehydratase - ACP
Module 7 on bonB (PKS trans at): ketosynthase - ketoreductase (stereochemistry A) - dehydratase - ACP
Module 8 on bonB, bonC (PKS trans at): ketosynthase - ketoreductase (stereochemistry A) - dehydratase - ACP
Module 9 on bonC, bonD (PKS trans at): ketosynthase - ketoreductase (stereochemistry A) - dehydratase - methyltransferase - ACP
Module 10 on bonD (PKS trans at): ketosynthase - ketoreductase (stereochemistry A) - dehydratase - ACP
Module 11 on bonD (PKS trans at): ketosynthase - ACP

References: doi:10.1016/j.chembiol.2012.07.022, doi:10.1016/0006-291X(70)90582-6

This cluster makes isobongkrekic acid, bongkrekic acid (MIBiG BGC0000173).

Compounds
- isobongkrekic acid: C28H38O7, 486.2618 Da; SMILES C[C@H](/C=C/C(CC(O)=O)=C/C(O)=O)C/C=C/CC/C=C/C=C\C[C@@H](OC)/C(C)=C\C=C(C(O)=O)/C; structure evidence: Mass spectrometry [doi:10.1016/j.chembiol.2012.07.022]; database ids chemspider:23344858, npatlas:NPA017560
- bongkrekic acid: C28H38O7, 486.2618 Da; SMILES C[C@@H](C/C=C/CC/C=C/C=C\C[C@H](/C(=C\C=C(/C)\C(=O)O)/C)OC)/C=C/C(=C\C(=O)O)/CC(=O)O; bioactivity: Enzyme inhibition; structure evidence: MS/MS [doi:10.1016/j.chembiol.2012.07.022]; database ids pubchem:6433556, chemspider:4938689, npatlas:NPA017560